A KEGG ortholog group

Name of this ortholog: thymocyte selection-associated high mobility group box protein
KEGG ortholog K28489
Symbol: TOX

Genes in model organisms:
- Homo sapiens (human): TOX3, TOX2, TOX, TOX4
- Drosophila melanogaster (fruit fly): CG12104
